six1b expression, increased leads to eya1 expression, inhibited
Key event relationship 2438, AOP-Wiki
Upstream event: six1b expression, increased
Downstream event: eya1 expression, inhibited

Taxa (evidence): zebrafish (high)
Life stages: Embryo (high)
Sex: Unspecific (high)

Part of:
- GSK3beta inactivation leading to increased mortality via defects in developing inner ear (AOP 410)

Description:
Increase of six1b expression leads to inhibition of eya1.

Weight of evidence:
Retinoic acid is required for both, expression of preplacodal ectoderm (PPE) markers Six1b and Eya1 and for the definition of their posterior boundary of expression (Schlosser, 2014). Six1b and Eya1 are not only expressed in otic placodes, but initially mark the whole preplacodal region (PPR) (Aghaallaei et al., 2007; Litsiou et al., 2005; Schlosser, 2006). Six1b expression appears to be regulated by pax2b and also by foxi1 ( forkheadbox I1) as expected for an early inducer ofthe otic placode (Bricaud et al., 2006). In the inner ear, six1b expression is restricted to the ventral otocyst in which the first hair cells differentiate and prospective SAG neurons delaminate. six1b promotes formation of hair cells by increasing cell proliferation and independently inhibits neuronal development by inducing apoptosis (Bessarab et al., 2004; Bricaud et al., 2006). In zebrafish, the eya1 gene is widely expressed in placode-derived sensory organs during embryogenesis but Eya1 function appears to be primarily required for survival of sensory hair cells in the developing ear and lateral line neuromasts (Kozlowski et al., 2005). Eya and Six together with the Dach protein directly interact to form a functional transcription factor. In this complex, the DNA binding function is provided by the Six protein, Eya mediates transcriptional activation and Dach proteins appear to function as cofactors (López-Ríos et al., 2003). A regulatory network of these proteins is thought to be active also during ear development (Whitfield et al., 2002) and vertebrate eye development (Wawersik & Maas, 2000).

Biological plausibility:
Six1b is a transcription factor which inhibits expression of eya1.
- RT-PCR analysis first detected six1b mRNA at mid-gastrula and its expression level increased at the beginning of segmentation, when in situ hybridization first detected regionalized expression. Shortly after the tail bud stage, weak expression was observed in the horseshoe-shaped domain surrounding the anterior neural plate, corresponding to position of the cranial placode. During the segmentation period, expression of six1 was observed in the olfactory placode and in the region that later give rise to the otic vesicle as well as anterior and posterior lateral line placodes. These elements of expression resemble the patterns reported for zebrafish eya1 (Bessarab et al., 2004; Sahly et al., 1999)
- A regulatory network of DNA binding Six protein, eya1 transcriptional activator and Dach protein as cofactor is thought to be active during ear development (Whitfield et al., 2002) and vertebrate eye development (Wawersik & Maas, 2000).
- Six1b gain-of-function experiment results showed that overexpression of six1b in zebrafish developing inner ear inhibited expression of eya1 (Bricaud et al., 2006).
- Catalytically active phosphatase Eya1 in vertebrates cooperates with the DNA-binding protein Six1 to promote gene induction in response to sonic hedgehog (Shh) signaling and Eya1/Six1 together regulate Gli transcriptional activators (Eisner et al., 2015; Whitfield et al., 2002).

Empirical evidence:
No Data

Uncertainties and inconsistencies:
- Interactions between Six1b and other members ofthe Pax–Six–Eya–Dach gene network, such as Eya1, also seem to differ between mouse and zebrafish. Zebrafish six1b inhibits eya1 expression, although its own expression is independent of the function of eya1. In mouse, Eya1 positively regulates Six1b expression (Xu et al., 1999), although its own expression is Six1b independent (Li et al., 2003; Zheng et al., 2003). Not only may interactions between six1b and eya1 differ in zebrafish relative to mouse but so might the interactions between six1b and the pax2 genes.
- six1b function seems restricted to the otic ganglia even though it is expressed in other ganglia. However,we cannot rule out more subtle effects of six1b in other cranial ganglia, such as controlling the type of receptors or neurotransmitters expressed by these neurons. The neural crest contribution to other placodes (Baker & Bronner-Fraser, 2001) could also make six1b function less obvious than in the SAG.

Known modulating factors:
No Data.

Quantitative understanding:
No Data.

Response-response relationship:
No Data.

Time scale:
Six1b acts early in both hair cell and neuronal lineages. The lack of suitable markers for hair cell or SAG neuronal precursors means that assaying the identity of the dividing cells before they actually differentiate is currently not possible. Latest time point for six1b loss or gain-of-function rescue seems to be 15-48 hpf (Bricaud et al., 2006) which coicides with the initial wave of hair cell and neurnoal differentiation between 24-48 hpf observed during inner ear development (Haddon & Lewis, 1996).

Taxonomic applicability:
Key event relationship described herein has been mostly studied on zebrafish model (Bessarab et al., 2004; Bricaud et al., 2006). Evidence was also provided for Xenopus (Bever & Fekete, 1999; Kil & Collazo, 2001), Drosophila (Brodbeck & Englert, 2004; Heanue et al., 1999; Li et al., 2003), mouse (Brodbeck & Englert, 2004; Li et al., 2003)

References:
Aghaallaei, N., Bajoghli, B., & Czerny, T. (2007). Distinct roles of Fgf8, Foxi1, Dlx3b and Pax8/2 during otic vesicle induction and maintenance in medaka. Developmental Biology, 307(2), 408–420. https://doi.org/10.1016/j.ydbio.2007.04.022
Baker, C. V. H., & Bronner-Fraser, M. (2001). Vertebrate cranial placodes. I. Embryonic induction. Developmental Biology, 232(1), 1–61. https://doi.org/10.1006/dbio.2001.0156
Bessarab, D. A., Chong, S., & Korzh, V. (2004). Expression of Zebrafish six1 During Sensory Organ Development and Myogenesis. June, 781–786. https://doi.org/10.1002/dvdy.20093
Bever, M. M., & Fekete, D. M. (1999). Ventromedial focus of cell death is absent during development of Xenopus and zebrafish inner ears. Journal of Neurocytology, 28(10–11), 781–793. https://doi.org/10.1023/a:1007005702187
Bricaud, O., Leslie, A. C., & Gonda, S. (2006). Development/Plasticity/Repair The Transcription Factor six1 Inhibits Neuronal and Promotes Hair Cell Fate in the Developing Zebrafish (Danio rerio) Inner Ear. Journal of Neuroscience, 26(41), 10438–10451. https://doi.org/10.1523/JNEUROSCI.1025-06.2006
Brodbeck, S., & Englert, C. (2004). Genetic determination of nephrogenesis: The Pax/Eya/Six gene network. Pediatric Nephrology, 19(3), 249–255. https://doi.org/10.1007/s00467-003-1374-z
Eisner, A., Pazyra-Murphy, M. F., Durresi, E., Zhou, P., Zhao, X., Chadwick, E. C., Xu, P. X., Hillman, R. T., Scott, M. P., Greenberg, M. E., & Segal, R. A. (2015). The Eya1 phosphatase promotes shh signaling during hindbrain development and oncogenesis. Developmental Cell, 33(1), 22–35. https://doi.org/10.1016/j.devcel.2015.01.033
Haddon, C., & Lewis, J. (1996). Early ear development in the embryo of the zebrafish, Danio rerio. Journal of Comparative Neurology, 365(1), 113–128. https://doi.org/10.1002/(SICI)1096-9861(19960129)365:1<113::AID-CNE9>3.0.CO;2-6
Heanue, T. A., Reshef, R., Davis, R. J., Mardon, G., Oliver, G., Tomarev, S., Lassar, A. B., & Tabin, C. J. (1999). Synergistic regulation of vertebrate muscle development by Dach2, Eya2, and Six1, homologs of genes required for Drosophila eye formation. www.genesdev.org
Kil, S. H., & Collazo, A. (2001). Origins of inner ear sensory organs revealed by fate map and time-lapse analyses. Developmental Biology, 233(2), 365–379. https://doi.org/10.1006/dbio.2001.0211
Kozlowski, D. J., Whitfield, T. T., Hukriede, N. A., Lam, W. K., & Weinberg, E. S. (2005). The zebrafish dog-eared mutation disrupts eya1, a gene required for cell survival and differentiation in the inner ear and lateral line. Developmental Biology, 277(1), 27–41. https://doi.org/10.1016/j.ydbio.2004.08.033
Lang, H., Bever, M. M., & Fekete, D. M. (2000). Cell Proliferation and Cell Death in the Developing Chick Inner Ear : The Journal of Comparative Neurology, 417(May 1999), 205–220.
Li, X., Oghi, K. A., Zhang, J., Krones, A., Bush, K. T., Glass, C. K., Nigam, S. K., Aggarwal, A. K., Maas, R., Rose, D. W., & Rosenfeld, M. G. (2003). Eya protein phosphatase activity regulates Six1-Dach-Eya transcriptional effects in mammalian organogenesis. Nature, 426(6964), 247–254. https://doi.org/10.1038/nature02083
Litsiou, A., Hanson, S., & Development, A. S. (2005). A balance of FGF, BMP and WNT signalling positions the future placode territory in the head. Development, 132(21), 4895. https://doi.org/10.1242/dev.01964
López-Ríos, J., Tessmar, K., Loosli, F., Wittbrodt, J., & Bovolenta, P. (2003). Six3 and Six6 activity is modulated by members of the groucho family. Development, 130, 185–195. https://doi.org/10.1242/dev.00185
Schlosser, G. (2006). Induction and specification of cranial placodes. Developmental Biology, 294(2), 303–351. https://doi.org/10.1016/j.ydbio.2006.03.009
Schlosser, G. (2014). Early embryonic specification of vertebrate cranial placodes. Wiley Interdisciplinary Reviews: Developmental Biology, 3(5), 349–363. https://doi.org/10.1002/wdev.142
Wawersik, S., & Maas, R. L. (2000). Vertebrate eye development as modeled in Drosophila. In Human Molecular Genetics (Vol. 9, Issue 6). http://hgu.mrc.ac.uk/Softdata/PAX6/
Whitfield, T. T., Riley, B. B., Chiang, M. Y., & Phillips, B. (2002). Development of the zebrafish inner ear. Developmental Dynamics, 223(4), 427–458. https://doi.org/10.1002/dvdy.10073
Xu, P. X., Adams, J., Peters, H., Brown, M. C., Heaney, S., & Maas, R. (1999). Eya1-deficient mice lack ears and kidneys and show abnormal apoptosis of organ primordia. Nature Genetics, 23(1), 113–117. https://doi.org/10.1038/12722
Zheng, W., Huang, L., Wei, Z.-B., Silvius, D., Tang, B., & Pin-Xian, X. (2003). The role of Six1 in mammalian auditory system development. Development, 130, 3989–4000. https://doi.org/10.1242/dev.00628